Curated chemical-gene interactions, Comparative Toxicogenomics Database
Organism: Rattus norvegicus

The compound results in increased expression of mRNA:
- Aqp1, Aqp5 (PMID 36482745)

Interactions in context:
- the compound inhibits the reaction [Methotrexate results in increased expression of CASP8 protein] (PMID 36482745)
- the compound inhibits the reaction [Benzo(a)pyrene results in increased expression of DNM1L protein] (PMID 35940284)
- the compound inhibits the reaction [Methotrexate results in increased expression of IFNB1 protein] (PMID 36482745)
- the compound inhibits the reaction [Methotrexate results in increased expression of IL1B protein] (PMID 36482745)
- the compound inhibits the reaction [Benzo(a)pyrene results in increased expression of MFN2 protein] (PMID 35940284)
- the compound inhibits the reaction [Benzo(a)pyrene results in decreased expression of and affects the localization of MTNR1A protein] (PMID 35940284)
- the compound inhibits the reaction [Benzo(a)pyrene results in decreased expression of and affects the localization of MTNR1B protein] (PMID 35940284)
- the compound inhibits the reaction [Benzo(a)pyrene results in increased expression of SIRT3 mRNA] (PMID 35940284)
- the compound inhibits the reaction [Benzo(a)pyrene results in increased expression of SIRT3 protein] (PMID 35940284)

Effects on cell and tissue processes:
- the compound inhibits the reaction [Methotrexate results in increased detection of oxidative stress], in Lung (PMID 36482745)
- the compound results in increased detection of oxidative stress, in Lung (PMID 36482745)
- the compound inhibits the reaction [Methotrexate results in increased macrophage migration], in Lung (PMID 36482745)

Compound: ramelteon (MeSH C495910)
